Pathway figure: Binding of thrombopoietin (TPO) to its receptor, MPL, has been shown to activate the PI3K/AKT pathway, thereby contributing to cell growth and survival
Paper: Phosphoproteomics microarray screen reveals novel interaction between MPL and Tensin2: Implications for biology, disease and therapeutics. Jeffrey W Tyner. Cell Cycle. 2011 Aug 15;10(16):2621-2622. PMC3356797, F1

Caption: Binding of thrombopoietin (TPO) to its receptor, MPL, has been shown to activate the PI3K/AKT pathway, thereby contributing to cell growth and survival. However, p85/PI3K does not directly bind the cytoplasmic tail of MPL, and the molecular mediator of this signal has remained a mystery. Using a novel approach, whereby almost every SRC Homology 2 and phosphotyrosine binding domain in the human genome are spotted onto a microarray and probed with fluorescently labeled (TAMRA) phospho-MPL peptides, Jung et al. identified an interaction between MPL and Tensin2. They validated this interaction by co-immunoprecipitation and functional studies and showed that Tensin2 represents the missing link between TPO activation of MPL and subsequent activation of the PI3K/AKT signaling cascade.
